SLA1 (SGD:S000000103)
Organism: Saccharomyces cerevisiae S288C
Type: Gene Ontology causal activity model

Annotated activities:
- SLA1 has cargo adaptor activity [PMID 11940605, PMID 17065552, PMID 17363896]
- SLA1 has lipid binding; part of cargo adaptor activity [PMID 40374776]
- SLA1 acts in endocytosis [PMID 11940605, PMID 17363896]
- SLA1 acts in actin cortical patch assembly [PMID 10198057, PMID 8335689]
- SLA1 acts in protein localization to actin cortical patch (primary input LDB17) [PMID 42949641]
- SLA1 acts in negative regulation of Arp2/3 complex-mediated actin nucleation [PMID 12814545, PMID 22973053]
- SLA1 has ubiquitin binding [PMID 17244534]
Other statements:
- SLA1 (located in actin cortical patch) [PMID 10198057]
- SLA1 (located in actin cortical patch) [PMID 16824951]
- SLA1 (located in cell cortex) [PMID 11950888]
- SLA1 (located in cellular bud neck) [PMID 26928762]
- SLA1 (located in mating projection tip) [PMID 19053807]
- SLA1 (located in nucleus) [PMID 17286805]
- SLA1 (part of SLAC complex) [PMID 22973053]
- SLA1 (part of actin cytoskeleton-regulatory complex) [PMID 10594004]